One subsystem of Staphylococcus aureus N315 (BioModels MODEL2007150001), a genome-scale metabolic model of Staphylococcus aureus: 1 reaction.
The model assigns no subsystems; reactions are grouped by the KEGG pathway of their KEGG reaction, so a group may be only a fragment of its pathway.

reaction | equation | compartment | EC | gene rule | PMID
rxn02968 | Resveratrol <-> Piceatannol | cytosol | 1.14.-.- | - | -

Subsystem: Stilbenoid, diarylheptanoid and gingerol biosynthesis